Serine protease HTRA1 (gene HTRA1, UniProt Q92743, HMDBP14536); also called High-temperature requirement A serine peptidase 1, L56, Serine protease 11

Organism: Homo sapiens
EC: 3.4.21.-
Specific function: Serine protease with a variety of targets, including extracellular matrix proteins such as fibronectin. HTRA1-generated fibronectin fragments further induce synovial cells to up-regulate MMP1 and MMP3 production. May also degrade proteoglycans, such as aggrecan, decorin and fibromodulin. Through cleavage of proteoglycans, may release soluble FGF-glycosaminoglycan complexes that promote the range and intensity of FGF signals in the extracellular space. Regulates the availability of insulin-like growth factors (IGFs) by cleaving IGF-binding proteins. Inhibits signaling mediated by TGF-beta family members. This activity requires the integrity of the catalytic site, although it is unclear whether TGF-beta proteins are themselves degraded. By acting on TGF-beta signaling, may regulate many physiological processes, including retinal angiogenesis and neuronal survival and maturation during development. Intracellularly, degrades TSC2, leading to the activation of TSC2 downstream targets.
Domains: Kazal_2 (PF07648), IGFBP; (PF00219), PDZ_6 (PF17820)

Associated metabolites:
TGF-beta

Gene Ontology:
Biological process: proteolysis; placenta development; negative regulation of transforming growth factor beta receptor signaling pathway; positive regulation of epithelial cell proliferation; negative regulation of BMP signaling pathway; extracellular matrix disassembly; negative regulation of defense response to virus; chorionic trophoblast cell differentiation; dentinogenesis
Cellular component: cytosol; extracellular vesicular exosome; plasma membrane; extracellular space; extracellular region; collagen-containing extracellular matrix
Molecular function: serine-type peptidase activity; identical protein binding; serine-type endopeptidase activity; insulin-like growth factor binding

References:
PMID 9852107, PMID 8977104, PMID 15208355, PMID 16377621, PMID 17053108, PMID 20671064, PMID 26063658, PMID 21297635